SynGO synapse annotation of RHOA
GO-CAM causal activity model. Organism: Homo sapiens.
Rationale: Fig.1: "Spatiotemporal dynamics of RhoA activation during long-term structural plasticity induced in single spines" Fig.3: "Spatial profile of RhoA and Cdc42 activities" RhoA becomes activated in dendritic spines upon local glutamate uncaging, and spine becomes enlarged.. Experimental description: - Tissue slices were of rat species: "Hippocampal cultured slices were prepared from postnatal day 6-7 rats as described" - Over-expressed protein is of human species: "Monomeric enhanced green fluorescent protein fused RhoA (mEGFP-RhoA) and mEGFP-Cdc42 were prepared by inserting human RhoA and Cdc42 coding sequences into the pEGFP-C1 vector (Clontech) containing the A206K monomeric mutation in EGFP"

Annotated activities:
1. activity of RHOA [PMID 21423166]
   part of: regulation of modification of postsynaptic structure (occurs in glutamatergic synapse (part of hippocampal formation)) [PMID 21423166]

Gene products: RHOA